A lipid-related gene of Homo sapiens (LIPID MAPS Proteome Database).

Summary: This gene encodes the mitochondrial enzyme methylmalonyl Coenzyme A mutase. In humans, the product of this gene is a vitamin B12-dependent enzyme which catalyzes the isomerization of methylmalonyl-CoA to succinyl-CoA, while in other species this enzyme may have different functions. Mutations in this gene may lead to various types of methylmalonic aciduria. [provided by RefSeq, Jul 2008]
KEGG pathways: Carbon metabolism; Glyoxylate and dicarboxylate metabolism
Reactome pathways: Cobalamin (Cbl, vitamin B12) transport and metabolism; Propionyl-CoA catabolism
GO function: cobalamin binding (IEA); metal ion binding (IEA); methylmalonyl-CoA mutase activity (IEA)
Domains: Cobalamin (vitamin B12)-binding domain; Cobalamin (vitamin B12)-dependent enzyme, catalytic; Cobalamin (vitamin B12)-dependent enzyme, catalytic subdomain; Methylmalonyl-CoA mutase, C-terminal; Methylmalonyl-CoA mutase, alpha chain, catalytic; Methylmalonyl-CoA mutase, alpha/beta chain, catalytic

Together, these records describe MUT, methylmalonyl CoA mutase (Homo sapiens).